Reaction: thiosulfate [side 1] + methymenaquinol 7 [side 2] = hydrogen sulfide [side 1] + methylmenaquinone 7 [side 2] + sulfite [side 1]
Not balanced or not checked. Transport between compartments.
Compounds:
- thiosulfate (MNXM1094289; chebi:33542), HO3S2, charge -1, SMILES [H]SS(=O)(=O)[O-]
- methymenaquinol 7 (MNXM1843; seedM:cpd17026)
- hydrogen sulfide (MNXM1366460; chebi:29919), HS, charge -1, SMILES [H][S-]
- methylmenaquinone 7 (MNXM1755; seedM:cpd17027)
- sulfite (MNXM726339; chebi:17359), O3S, charge -2, SMILES O=S([O-])[O-]

The same reaction in each source database:
- ModelSEED: H2S2O3 [inside] + methymenaquinol 7 [outside] = H+ [inside] + Sulfite [inside] + H2S [inside] + methylmenaquinone 7 [outside]

Names: Thiosulfate Reductase; TSULR4

Source identifiers: ModelSEED rxn13750
MetaNetX MNXR137696
